Relations of Homo sapiens peptidyl-cysteine in HumanCyc, through Pathway Commons
Pathway Commons derived these pairs by rule from the database's reactions. Any PMIDs belong to those reactions, and may not test the pair.

peptidyl-cysteine is produced from acetyl-CoA(4-).
peptidyl-cysteine is used to produce DNA containing guanine; coenzyme A(4-).
peptidyl-cysteine reacts with DNA containing 6-O-methylguanine; acetyl-CoA(4-); methylglyoxal.